Pathway: lipopolysaccharide biosynthesis
Organism: Protochlamydia amoebophila (strain UWE25)

Class: Bacterial outer membrane biogenesis

Member: 2-dehydro-3-deoxyphosphooctonate aldolase, gene kdsA (pc0362), UniProt Q6MEB3, EC 2.5.1.55
  D-arabinose 5-phosphate + phosphoenolpyruvate + H2O = 3-deoxy-alpha-D-manno-2-octulosonate-8-phosphate + phosphate [RHEA:14053]
  Location: Cytoplasm
  Evidence for the pathway: by sequence model
Member: 3-deoxy-manno-octulosonate cytidylyltransferase, gene kdsB (pc0825), UniProt Q6MD00, EC 2.7.7.38
  3-deoxy-alpha-D-manno-oct-2-ulosonate + CTP = CMP-3-deoxy-beta-D-manno-octulosonate + diphosphate [RHEA:23448]
  Location: Cytoplasm
  Evidence for the pathway: by sequence model
